Pathway figure: Metastasis suppressor NDRG1 directly regulates androgen receptor signaling in prostate cancer
Paper: The metastasis suppressor NDRG1 directly regulates androgen receptor signaling in prostate cancer. Syer C. Lim, et al. J Biol Chem. 2021 Dec;297(6):101414. PMC8668986, F10
Automatic matches of the figure's words to Homo sapiens gene names (unchecked): AR, NDRG1, STAT3, TYK2

Caption: NDRG1 expression inhibits both androgen-dependent and -independent signaling pathways of the AR in prostate cancer cells.A, examining the androgen-dependent signaling pathway, testosterone binds to the AR, which leads to a conformational change and dissociation from HSP90, AR phosphorylation, and then nuclear translocation. Once in the nucleus, AR binds to androgen response elements (AREs) in the promoters of target genes and enhances PCa progression. AR transcriptional activity is enhanced by association with c-Jun. NDRG1 overexpression inhibits androgen-dependent AR activation via two major mechanisms, including: (i) stabilization of the AR-HSP90 complex in the cytoplasm, which reduces its activation in response to testosterone and attenuates AR nuclear translocation; and (ii) inhibiting the interaction between AR and its transcriptional co-activator, c-Jun. B, examining the androgen-independent signaling pathway of the AR, phosphorylation of receptor tyrosine kinases (RTKs) activates the PI3K/AKT, JAK/STAT3, and NF-κB downstream pathways. The autocrine feedback mechanism of IL-6 will further activate the JAK/STAT3 signaling pathway. This effect leads to the activating phosphorylation of AR (i.e., p-ARSer213 and p-ARSer81) and its subsequent nuclear translocation in an androgen-independent manner. Once in the nucleus, AR promotes transcription of oncogenic genes (i.e., cyclin D1). NDRG1 inhibits EGF-mediated activation of PI3K/AKT, JAK/STAT3, and NF-κB signaling pathways, as well as their ability to activate the AR. NDRG1 expression also inhibits the autocrine feedback mechanism of IL-6, while markedly upregulating the tumor suppressor, p27, and inhibiting prooncogenic cyclin D1 expression. Finally, NDRG1 inhibits EGF-mediated phosphorylation of c-Jun (which is mediated by downstream PI3K/JNK signaling; ()) to prevent AR transcriptional activity.
